Increase, DNA damage leads to Altered, Gene Expression
Key event relationship 1301, AOP-Wiki
Upstream event: Increase, DNA damage
Downstream event: Altered, Gene Expression

Part of:
- Estrogen receptor activation leading to breast cancer (AOP 200)